Methylglyoxal Metabolism in Shigella boydii Sb227
Subsystem of iSBO_1134, a genome-scale metabolic model of Shigella boydii Sb227. It holds 9 reactions and 8 genes.

1. Aminoacetone:oxygen oxidoreductase(deaminating)(flavin-containing) (AACTOOR), EC 1.4.3.4, 1.4.3.21, 1.4.3.6
   Aminoacetone + H2O + O2 -> Hydrogen peroxide + Methylglyoxal + Ammonium  (cytosol)

2. Aldose reductase (methylglyoxal) (ALR2), EC 1.1.1.-
   H+ + Methylglyoxal + Nicotinamide adenine dinucleotide phosphate - reduced -> Acetol cytosol + Nicotinamide adenine dinucleotide phosphate  (cytosol)
   Genes: yqhE or yafB or SBO_1312 or SBO_2995

3. Glyoxalase III (GLYOX3), EC 4.2.1.130
   H2O + Methylglyoxal -> H+ + D-Lactate  (cytosol)

4. D-Lactaldehyde:NAD+ 1-oxidoreductase (LALDO2x), EC 1.1.1.79, 1.1.1.78
   H+ + Methylglyoxal + Nicotinamide adenine dinucleotide - reduced -> D-Lactaldehyde + Nicotinamide adenine dinucleotide  (cytosol)
   Genes: gldA

5. Lacaldehyde reductase (R-propane-1,2-diol forming) (LCARR), EC 1.1.1.77
   H+ + D-Lactaldehyde + Nicotinamide adenine dinucleotide - reduced <-> (R)-Propane-1,2-diol + Nicotinamide adenine dinucleotide  (cytosol)

6. L-Lactaldehyde:NADP+ 1-oxidoreductase (LALDO3), EC 1.1.1.283, 1.2.1.49
   H+ + Methylglyoxal + Nicotinamide adenine dinucleotide phosphate - reduced -> L-Lactaldehyde + Nicotinamide adenine dinucleotide phosphate  (cytosol)

7. Lactoylglutathione lyase (LGTHL), EC 4.4.1.5
   Reduced glutathione + Methylglyoxal -> (R)-S-Lactoylglutathione  (cytosol)
   Genes: gloA

8. Hydroxyacylglutathione hydrolase (GLYOX), EC 3.1.2.6
   H2O + (R)-S-Lactoylglutathione -> Reduced glutathione + H+ + D-Lactate  (cytosol)
   Genes: gloB

9. Methylglyoxal synthase (MGSA), EC 4.2.3.3
   Dihydroxyacetone phosphate -> Methylglyoxal + Phosphate  (cytosol)
   Genes: mgsA

Genes: yqhE, yafB, SBO_1312, SBO_2995, gloB, gldA, gloA, mgsA